Organism: Paramagnetospirillum magneticum (strain ATCC 700264 / AMB-1) (Magnetospirillum magneticum)

Sub-pathway: UDP from UMP (UMPK route)
Step 1 of 1: Uridylate kinase, gene pyrH (amb2496), UniProt Q2W4C5, EC 2.7.4.22
  UMP + ATP = UDP + ADP [RHEA:24400]
  Regulation: Inhibited by UTP.
  Location: Cytoplasm
  Evidence for the pathway: by sequence model

Sub-pathway: CTP from UDP
Step 2 of 2: CTP synthase, gene pyrG (amb1821), UniProt Q2W6A0, EC 6.3.4.2
  UTP + L-glutamine + ATP + H2O = CTP + L-glutamate + ADP + phosphate + 2 H(+) [RHEA:26426]
  L-glutamine + H2O = L-glutamate + NH4(+) [RHEA:15889]
  UTP + NH4(+) + ATP = CTP + ADP + phosphate + 2 H(+) [RHEA:16597]
  Regulation: Allosterically activated by GTP, when glutamine is the substrate; GTP has no effect on the reaction when ammonia is the substrate. The allosteric effector GTP functions by stabilizing the protein conformation that binds the tetrahedral intermediate(s) formed during glutamine hydrolysis. Inhibited by the product CTP, via allosteric rather than competitive inhibition.
  Function: Catalyzes the ATP-dependent amination of UTP to CTP with either L-glutamine or ammonia as the source of nitrogen. Regulates intracellular CTP levels through interactions with the four ribonucleotide triphosphates.
  Evidence for the pathway: by sequence model

Pathway: CTP biosynthesis via de novo pathway (pyrimidine metabolism) in Paramagnetospirillum magneticum (strain ATCC 700264 / AMB-1) (Magnetospirillum magneticum).
